Pathway: AMP biosynthesis via salvage pathway
Organism: Granulibacter bethesdensis (strain ATCC BAA-1260 / CGDNIH1)

Class: Purine metabolism

Sub-pathway: AMP from adenine
Step 1 of 1: Adenine phosphoribosyltransferase, gene apt (GbCGDNIH1_0336), UniProt Q0BVB8, EC 2.4.2.7
  AMP + diphosphate = 5-phospho-alpha-D-ribose 1-diphosphate + adenine [RHEA:16609]
  Location: Cytoplasm
  Evidence for the pathway: by sequence model
